Organism: Homo sapiens

Ligands in cell-cell communication lists:
1. THY1 (Thy-1 membrane glycoprotein): listed by CellChatDB (via LIANA), CellChatDB v2, CellPhoneDB (via LIANA), CellPhoneDB v5, Cellinker (via LIANA), ICELLNET v2, LIANA consensus; THY1 signalling; cell-cell contact; Adhesion by antigen THY1; adhesion-adhesion; Cell adhesion; PMID 15850796
2. ICAM1 (Intercellular adhesion molecule 1): listed by CellChatDB (via LIANA), CellChatDB v2, CellPhoneDB v5, Cellinker (via LIANA), ICELLNET v2, LIANA consensus; ICAM signalling; cell-cell contact; Adhesion by ICAM; ligand-receptor; Cell adhesion; PMID 16252253
3. FCER2 (Low affinity immunoglobulin epsilon Fc receptor): listed by CellChatDB (via LIANA), CellChatDB v2, CellPhoneDB (via LIANA), CellPhoneDB v5, LIANA consensus; CD23 signalling; cell-cell contact; Signaling by FC receptor; receptor-receptor; PMID 7621072
4. C3 (Complement C3): listed by CellChatDB (via LIANA), CellChatDB v2, Cellinker (via LIANA); COMPLEMENT signalling; secreted signaling; PMID 16234578
5. FGA+FGG+FGB: listed by CellPhoneDB v5; Adhesion by Fibribogen; ligand-receptor

Receptor: ITGAX+ITGB2